Gene list: KEGG_PHENYLALANINE_TYROSINE_AND_TRYPTOPHAN_BIOSYNTHESIS
Species: Arabidopsis thaliana
Database: PlantGSEA
Description: Phenylalanine, tyrosine and tryptophan biosynthesis
Collection: other

Genes (40):
ASA1, ASA2, ASB1, ASP1, ASP2, ASP3, ASP4, ASP5, AT1G22410, AT1G24807, AT1G24909, AT1G48860, AT2G04400, AT2G45300, AT3G55870, AT4G02610, AT5G28237, AT5G36160, AT5G48220, AT5G57890, AT5G66120, CM1, CM2, CM3, DHS1,
DHS2, EMB1144, HISN6B, MEE32, PAI1, PAI2, PAI3, SK1, SK2, TAT7, TRP1, TSA1, TSB1, TSB2, TSBtype2
